MNXR171323: reaction in the MetaNetX namespace

Reaction: O-acetyl-L-seryl-[protein] (MNXM1091062) + salicylate (MNXM730078) = L-seryl-[protein] (MNXM1091328) + acetylsalicylate (MNXM3526)
Not balanced or not checked.

The same reaction in each source database:
- Rhea 59512: acetylsalicylate + L-seryl-[protein] = O-acetyl-L-seryl-[protein] + salicylate
